Zinc
Drosophila melanogaster, Comparative Toxicogenomics Database, MeSH D015032

Zinc binds to protein:
- MtnA, MtnB, MtnC, MtnD (PMID 16716195)
- nkd (PMID 12354775)

Zinc results in increased activity of protein:
- Drice, Dronc (PMID 22367497)

Zinc results in increased expression of mRNA:
- MtnA (PMID 17290228)
- MtnB (PMID 22367497)

Zinc results in decreased expression of protein:
- ple (PMID 22367497)

Interactions in context:
- Zinc inhibits the reaction [Edetic Acid inhibits the reaction [NKD protein binds to DSH protein]] (PMID 12354775)
- MTF-1 results in decreased susceptibility to Zinc (PMID 16508004)
- Zinc binds to and results in increased activity of MTF-1 protein (PMID 16508004)
